Protein: EFM5
Species: Saccharomyces cerevisiae S288C
Database: Gene Ontology annotations (SGD)
Regulator gene: S000003233, protein-lysine N-methyltransferase

Targets (1):
- TEF1 (S000006284), translation elongation factor EF-1 alpha: target of protein-lysine N-methyltransferase activity, mutant phenotype, PMID 25446118; target of protein-lysine N-methyltransferase activity, direct assay, PMID 26545399
